Regulation of TP53 Expression and Degradation

Organism: Homo sapiens
Source: Reactome R-HSA-6806003; GO: regulation of signal transduction by p53 class mediator (GO:1901796)

Parent pathway: Regulation of TP53 Activity
Sub-pathways:
- Regulation of TP53 Expression
- Regulation of TP53 Degradation

TP53 (p53) tumor suppressor protein is a transcription factor that functions as a homotetramer (Jeffrey et al. 1995). The protein levels of TP53 are low in unstressed cells due to MDM2-mediated ubiquitination that triggers proteasome-mediated degradation of TP53 (Wu et al. 1993). The E3 ubiquitin ligase MDM2 functions as a homodimer/homo-oligomer or a heterodimer/hetero-oligomer with MDM4 (MDMX) (Linares et al. 2003, Toledo and Wahl 2007, Cheng et al. 2011, Wade et al. 2013).
Activating phosphorylation of TP53 at serine residues S15 and S20 in response to genotoxic stress disrupts TP53 interaction with MDM2. In contrast to MDM2, E3 ubiquitin ligases RNF34 (CARP1) and RFFL (CARP2) can ubiquitinate phosphorylated TP53 (Yang et al. 2007). Binding of MDM2 to TP53 is also inhibited by the tumor suppressor p14-ARF, transcribed from the CDKN2A gene in response to oncogenic signaling or oxidative stress (Zhang et al. 1998, Parisi et al. 2002, Voncken et al. 2005). Ubiquitin-dependant degradation of TP53 can also be promoted by PIRH2 (Leng et al. 2003) and COP1 (Dornan et al. 2004) ubiquitin ligases. HAUSP (USP7) can deubiquitinate TP53, contributing to TP53 stabilization (Li et al. 2002).
While post-translational regulation plays a prominent role, TP53 activity is also controlled at the level of promoter function (reviewed in Saldana-Meyer and Recillas-Targa 2011), mRNA stability and translation efficiency (Mahmoudi et al. 2009, Le et al. 2009, Takagi et al. 2005).
Evidence (PubMed): 9529249, 12654245, 19250907, 21986495, 8319905, 11883935, 16213212, 23303139, 15103385, 15563468, 7878469, 17499002, 11923872, 17121812, 19293287, 21814038

Genes (sub-pathways included) (37): AKT1, AKT2, AKT3, ATM, CCNA1, CCNA2, CCNG1, CDK1, CDK2, CDKN2A, CHEK2, DAXX, MAPKAP1, MDM2, MDM4, MLST8, MTOR, PDPK1, PHF20, PPP2CA, PPP2CB, PPP2R1A, PPP2R1B, PPP2R5C, PRDM1, PRR5, RFFL, RICTOR, RNF34, RPS27A, SGK1, TP53, UBA52, UBB, UBC, USP2, USP7